Wnt and planar cell polarity signaling in cystic renal disease
Wnt and planar cell polarity signaling in cystic renal disease. Paraskevi Goggolidou. Organogenesis. 2014 Jan 1;10(1):86-95. PMC4049898, F2

Figure 2. Ciliogenesis and Wnt signaling in the kidney. Ciliogenesis depends on anterograde and retrograde transport involving kinesin II, dynein 2 and IFT proteins. The canonical Wnt signaling pathway (left side of figure) initiates when a Wnt ligand binds to a Frizzled receptor in the presence of LRP. This activates Dishevelled that inhibits the β-catenin destruction complex (GSK3β, APC, Axin). In the active pathway, β-catenin accumulates in the cytosol and causes the transcriptional activation of Wnt target genes. In the non-canonical Wnt/PCP signaling pathway in the kidney (right side of figure), the binding of a Wnt ligand will result in the activation of Frizzled and Dishevelled, leading to downstream cytoskeletal rearrangements or transcriptional activation through the activation of RhoA or Rac1. Core molecules (Vangl, Celsr, Scribble) are important for non-canonical Wnt/PCP signaling, while effector PCP molecules (Fuzzy, Fat4, Ptk7) are significant for kidney morphogenesis. A number of Wnt signaling proteins localize to the basal body (Dishevelled, β-catenin, Fat4) or base (Inversin, Dishevelled, Frizzled, Vangl) of kidney primary cilia.

Candidate Homo sapiens genes, from OCR of the figure and alias matching: FAT4, CTNNB1, RHOA, RAC1, PTK7, GSK3B, APC
Candidate Mus musculus genes, from OCR of the figure and alias matching: pcp, Fat4, Ctnnb1, Rhoa, Rac1, Ptk7, Apc
